Pathway figure: The Bacillus subtilis set of two component signaling pathways
Paper: Interaction Fidelity in Two-Component Signaling. Hendrik Szurmant, et al. Curr Opin Microbiol. ;13(2):190-197. PMC2847666, F1
Possible Homo sapiens genes, matched automatically to the figure's text: COMP, CIT, DCT

Caption: The Bacillus subtilis set of two component signaling pathways. The Gram-positive model organism B. subtilis reveals a set of 29 TCS signaling pathways, about the average for bacterial genomes. The modular SK proteins feature variable sets of signal detection domains (in blue) and most are transmembrane spanning proteins. Most RR proteins feature a DNA-binding transcription factor domain (green). The SK is defined by a structurally conserved autokinase catalytic core, which features a dimeric four-helix bundle HisKA (also referred to as DHp) domain (red rectangles), subject to phosphorylation by the ATP-binding (also referred to as CA) domain (red diamonds). The RR proteins are defined by a structurally conserved phosphoacceptor domain (red circle), which is subject to phosphorylation by the HisKA domain of the SK. Despite the conservation of the structural elements almost all pathways appear monogamously mated. A special case is the sporulation phosphorelay, in which five SK converge to phosphorylate a single RR Spo0F, which transfers its phosphoryl group to a second SK like protein Spo0B. The complex of Spo0B and Spo0F was the first structurally resolved example of the SK/RR interaction and has long served as a model to explain SK/RR fidelity. For clarity the chemotaxis pathway, which feature a structurally distinct kinase CheA and three RR proteins, CheY, CheB and CheV are excluded from the figure.
